Pathway figure: All the results involving Compound 13 activityª
Paper: The anti‑inflammatory activity of 2‑iminothiazolidines: the role of PPARγ and M2 macrophage subpopulations. Eduarda Talita Bramorski Mohr, et al. Inflammopharmacology. 2026 Apr 22;34(6). PMC13275556, F6
Text mining of the figure suggests these Homo sapiens genes: TLR4, IL6, MT-CO2, CD80, IL10, AN

Caption: Schematic representation of all the results involving Compound 13 activityª. ªScheme including the signaling pathways involved and other findings related to compound 13 activity
